MNXR113415: 2-methylbutanal oxime cis-trans isomerase

Reaction: (1E,2S)-2-methylbutanal oxime = (1Z,2S)-2-methylbutanal oxime
Mass and charge balanced.
EC numbers: 1.14.14.41 ((E)-2-methylbutanal oxime monooxygenase)

The same reaction in each source database:
- KEGG R10030: (E)-2-Methylbutanal oxime <=> (Z)-2-Methylbutanal oxime
- MetaCyc RXN-9640: (1E,2S)-2-methylbutanal oxime => (1Z,2S)-2-methylbutanal oxime
- Rhea 51940: (1E,2S)-2-methylbutanal oxime = (1Z,2S)-2-methylbutanal oxime
- ModelSEED rxn25729 (2-methylbutanal oxime cis-trans isomerase; RXN-9640.c): (E)-2-methylbutanal oxime = (Z)-2-methylbutanal oxime
- ModelSEED rxn25730 (2-methylbutanal oxime cis-trans isomerase; RXN-9640.v): (E)-2-methylbutanal oxime = (Z)-2-methylbutanal oxime
- ModelSEED rxn39974: 2-methylbutanal oxime = (Z)-2-methylbutanal oxime
